Heph (MGI:MGI:1332240)
Organism: Mus musculus
Type: Gene Ontology causal activity model

Annotated activities:
- Heph acts causally upstream of or within iron ion transport [PMID 5111764]
- Heph acts causally upstream of or within erythrocyte differentiation [MGI:MGI:1889029]